Organism: Desulforamulus reducens (strain ATCC BAA-1160 / DSM 100696 / MI-1) (Desulfotomaculum reducens)

Sub-pathway: 5-amino-1-(5-phospho-D-ribosyl)imidazole-4-carboxamide from 5-amino-1-(5-phospho-D-ribosyl)imidazole-4-carboxylate
Step 1 of 2: Phosphoribosylaminoimidazole-succinocarboxamide synthase, gene purC (Dred_2369), UniProt A4J726, EC 6.3.2.6
  5-amino-1-(5-phospho-D-ribosyl)imidazole-4-carboxylate + L-aspartate + ATP = (2S)-2-[5-amino-1-(5-phospho-beta-D-ribosyl)imidazole-4-carboxamido]succinate + ADP + phosphate + 2 H(+) [RHEA:22628]
  Evidence for the pathway: by sequence model

Pathway: IMP biosynthesis via de novo pathway (purine metabolism) in Desulforamulus reducens (strain ATCC BAA-1160 / DSM 100696 / MI-1) (Desulfotomaculum reducens).
